Organism: Homo sapiens

Components:
- SKP1 (S-phase kinase-associated protein 1, UniProt P63208), 1 copy
- BCORL1 (BCL-6 corepressor-like protein 1, UniProt Q5H9F3), 1 copy
- RYBP (RING1 and YY1-binding protein, UniProt Q8N488)
- KDM2B (Lysine-specific demethylase 2B, UniProt Q8NHM5), 1 copy
- RNF2 (E3 ubiquitin-protein ligase RING2, UniProt Q99496)
- PCGF1 (Polycomb group RING finger protein 1, UniProt Q9BSM1), 1 copy

EC: 2.3.2.27
PDB structures: 4HPM, 5JH5, 3IXS
Evidence: biological system reconstruction evidence based on inference from background scientific knowledge used in manual assertion (ECO:0005547)
References: PMID 33202645, PMID 22325352, PMID 27568929, PMID 34680880

Complex: Non-canonical polycomb repressive complex 1.1, RING2-PCGF1-RYBP variant
Complex Portal accession: CPX-2627
Also called: Non-canonical PRC1 complex; ncPRC1.1 complex

E3 ubiquitin-protein ligase that acts as a transcriptional repressor by mediating the monoubiquitination of Lys-119 of histone H2A, compacting chromatin, stalling RNA polymerase II and transcriptionally silencing genes critical for development.

Properties: The RING1 and PCGF component associate through extensive contacts between partially hydrophilic surfaces of their RING fingers, forming a heterodimeric RING ubiquitin ligase.

Gene Ontology: chromatin (GO:0000785); heterochromatin formation (GO:0031507); PRC1 complex (GO:0035102); negative regulation of DNA-templated transcription (GO:0045892); histone ubiquitin ligase activity (H2A-K119 specific) (GO:0140862)